Sterols
organism not stated, Comparative Toxicogenomics Database, MeSH D013261

Sterols results in decreased expression of:
- HMGCR (PMID 30662405)

Interactions in context:
- SREBF2 promotes the reaction [Sterols results in decreased expression of HMGCR] (PMID 30662405)
